Pathway figure: Possible adverse effects of obesity on osteoclast
Paper: Molecular Mechanisms of Obesity-Induced Osteoporosis and Muscle Atrophy. Bipradas Roy, et al. Front Physiol. 2016;7:439. PMC5040721, F3
Possible Homo sapiens genes, matched automatically to the figure's text: TRADD, CCR2, IL6, TRAF2, TRAF6, TRAF5, IL6R, SRC, GRB2, MTOR

Caption: Possible adverse effects of obesity on osteoclast. Upon binding of RANKL with the receptor activator of nuclear factor kappa-β (RANK) activates the adaptor protein TNF receptor-associated factor 6 (TRAF6), which thereby activates the transcription factor NFATC1 via three different signaling pathways: (1) MAPK/AP1 mediated (2) IKK/NF-κB mediated, and (3) Rac/ROS/PLCγ/Ca2+/calcineurin mediated. Obesity induces RANKL signaling by decreasing the production of osteoprotegerin (OPG), a RANKL antagonist. IL-6 induces IL6R activation and thereby positively regulates the osteoclastic gene by the JAK/STAT signaling pathway. Binding of MCP1 with the C-C motif chemokine receptor 2 (CCR2) induces osteoclasogenesis via JAK/STAT and Ras/MAPK signaling pathways. TNF-α activates TNF receptor 1 (TNFR1) and this activation leads to recruits TNFRSF1A associated via death domain (TRADD) and Receptor-Interacting Protein 1 (RIP1) with TNFR1 and this complex thereby activates TRAF2/5/6, which in turn activates the specific gene via IKK/NF-κB and MAPK mediated signaling pathways. M-CSF activates NFATC1 through PI3K/AKT/NF-κB mediated signaling pathway or induces the activation of transcription factors peroxisome proliferator-activated receptor gamma (PPARγ) and hypoxia-inducible factor 1-alpha (HIF1α) through the PI3/AKT/mTOR signaling pathway. Obesity is associated with increased expression of IL-6, TNF-α, MCP1, and M-CSF.
